One subsystem of iSynCJ816, a genome-scale metabolic model of Synechocystis sp. PCC 6803: 3 reactions and 2 genes.
The model file names no subsystems; reactions are grouped by the subsystem or pathway that their identifiers have in BiGG, VMH, KEGG or MetaCyc, so a group may be only a fragment of its pathway.

1. 2C-methyl-D-erythritol 2,4 cyclodiphosphate dehydratase
   2-C-methyl-D-erythritol 2,4-cyclodiphosphate + NADPH -> 1-hydroxy-2-methyl-2-(E)-butenyl 4-diphosphate + H2O + NADP+  (cytosol)
   Genes: SGL_RS07775

2. 1-hydroxy-2-methyl-2-(E)-butenyl 4-diphosphate reductase (ipdp), EC 1.17.1.2
   1-hydroxy-2-methyl-2-(E)-butenyl 4-diphosphate + H+ + NADPH -> H2O + Isopentenyl diphosphate + NADP+  (cytosol)
   Genes: SGL_RS13250

3. 1-hydroxy-2-methyl-2-(E)-butenyl 4-diphosphate reductase (dmpp), EC 1.17.1.2
   1-hydroxy-2-methyl-2-(E)-butenyl 4-diphosphate + H+ + NADPH -> Dimethylallyl diphosphate + H2O + NADP+  (cytosol)
   Genes: SGL_RS13250

Subsystem: Terpenoid backbone biosynthesis